Compound: Cetyltrimethylammonium bromide
KEGG compound C11275
Also called: Cetrimonium bromide; Trimethylcetylammonium bromide; Hexadecanyltrimethylammonium bromide; CTAB

[Properties]
  Formula: C19H42N. Br
  Exact mass: 363.2501
  Mol weight: 364.45

[Comment]
  Same as: D03454

[Cross-references]
  CAS: 57-09-0
  PubChem: 13452
  NIKKAJI: J231.263H
